Pentetate calcium trisodium (JAN/USAN)
KEGG drug D05419
Also called: Calcium trisodium pentetate (INN); Pentetate calcium trisodium (TN)

## Properties
- Formula: C14H18N3O10. Ca. 3Na
- Exact mass: 497.0311
- Mol weight: 497.3541

## Efficacy
- Antidote (plutonium, americium, curium), Chelating agent

## Interactions
- Drug interaction

## Class
- Vitamin and mineral
- DG01692  Chelator

## Classification
- Therapeutic category of drugs in Japan > 3  Agents affecting metabolism > 39  Other agents affecting metabolism > 392  Antidotes > 3929  Others
- Drug groups > Vitamin and mineral > DG01692  Chelator
- New drug approvals in the USA [br08319.html] > New molecular entities and new therapeutic biological products
- New drug approvals in Japan [br08318.html] > Drugs with new active ingredients
- New drug approvals in the USA, Europe and Japan [br08328.html] > Approval dates by FDA, EMA and PMDA

## Comment
- Treatment of individuals with known or suspected internal contamination with plutonium, americium, or curium to increase the rates of elimination
- Therapeutic category: 3929
- Product: D05419<JP/US>

## Cross-references
- CAS: 12111-24-9
- PubChem: 47207091
- LigandBox: D05419
